Lipoprotein biosynthesis (diacylglyceryl transfer) in Zymomonas mobilis subsp. mobilis (strain ATCC 31821 / ZM4 / CP4)

Class: Protein modification

Member: Phosphatidylglycerol--prolipoprotein diacylglyceryl transferase, gene lgt (ZMO0291), UniProt Q9FDM1, EC 2.5.1.145
  L-cysteinyl-[prolipoprotein] + a 1,2-diacyl-sn-glycero-3-phospho-(1'-sn-glycerol) = an S-1,2-diacyl-sn-glyceryl-L-cysteinyl-[prolipoprotein] + sn-glycerol 1-phosphate + H(+) [RHEA:56712]
  Location: Cell inner membrane; Multi-pass membrane protein
  Evidence for the pathway: by sequence model
